IFIT3: innate immunity interactions
Curated in InnateDB. Organism: Homo sapiens.

- Complex of 3 interactors (physical association). anti tag coimmunoprecipitation, epithelial cell, embryonic kidney cell line, PMID 21813773
- DDX58 interacts with IFIT3 (physical association). anti tag coimmunoprecipitation, epithelial cell, embryonic kidney cell line, PMID 21813773
- IFIT3 interacts with POLR2F (transcriptional regulation; IFIT3 dna). chromatin immunoprecipitation assay, lymphocyte, Burkitt lymphoma cell line, PMID 23994473
- IFIT3 interacts with TRAF2 (physical association). anti tag coimmunoprecipitation, epithelial cell, embryonic kidney cell line, PMID 21813773
- IKBKE interacts with IFIT3 (physical association). anti tag coimmunoprecipitation, epithelial cell, embryonic kidney cell line, PMID 21813773
- ISG15 interacts with IFIT3 (physical association). affinity chromatography technology, PMID 16009940; unspecified method, epithelial cell, cervical cancer cell line, PMID 16009940
- MAVS interacts with IFIT3 (physical association). anti tag coimmunoprecipitation, epithelial cell, embryonic kidney cell line, PMID 21813773
- MIR146A interacts with IFIT3 (transcriptional regulation; MIR146A rna, IFIT3 rna). enzymatic study, epithelial cell, embryonic kidney cell line, PMID 27210312
- TBK1 interacts with IFIT3 (physical association). anti tag coimmunoprecipitation, epithelial cell, embryonic kidney cell line, PMID 21813773
- TRAF3 interacts with IFIT3 (physical association). anti tag coimmunoprecipitation, epithelial cell, embryonic kidney cell line, PMID 21813773
- TRAF6 interacts with IFIT3 (physical association). anti tag coimmunoprecipitation, epithelial cell, embryonic kidney cell line, PMID 21813773